Organism: Homo sapiens

Regulation collected from pathway and interaction resources:
- CAMK2D (Calcium/calmodulin-dependent protein kinase type II subunit delta) inhibits [this gene product] [SIGNOR, iPTMnet; PMID 23019322]
- ERLIN1+ERLIN2 complex inhibits [this gene product] [SIGNOR; PMID 19240031]
- MYC (Myc proto-oncogene protein) inhibits [this gene product] [SPIKE; PMID 17093053]
- PRKACA (cAMP-dependent protein kinase catalytic subunit alpha) acts on [this gene product] [HPRD, PhosphoPoint; PMID 11694504]
- RNF170 (E3 ubiquitin-protein ligase RNF170) inhibits [this gene product] [SIGNOR; PMID 21610068]
- AR (Androgen receptor) regulates transcription of [this gene product] [HTRIdb, PAZAR, ReMap, DoRothEA confidence B; PMID 20610535]
- FOXP3 (Forkhead box protein P3) regulates transcription of [this gene product] [HTRIdb; PMID 20554955]
- MYCN (N-myc proto-oncogene protein) induces transcription of [this gene product] [HTRI, HTRIdb, DoRothEA confidence D; PMID 16093321]
- NFATC1 (Nuclear factor of activated T-cells, cytoplasmic 1) induces transcription of [this gene product] [ExTRI, NTNU.Curated, ReMap, DoRothEA confidence D; PMID 24415751]
- Phosphorylation at Ser150 by CAMK2D [SIGNOR; PMID 23019322]
- Binding partners, no direction known: BANK1 [HPRD, NetPath, SPIKE, Wang; PMID 11782428]; TRPC4 [HPRD, Lit-BM-17, SPIKE; PMID 11163362]

Intercellular roles and location: intracellular, ion channel, receptor, transmembrane, transporter
NetPath pathways: B cell receptor (BCR)

Target: ITPR2
Identifier: Q14571
Protein name: Inositol 1,4,5-trisphosphate-gated calcium channel ITPR2